Automatic matches of the figure's words to Homo sapiens gene names (unchecked): PTEN, PDK1, ARF1, MTOR, RHEB, DEPTOR, AKT1S1, STAT3, AMBRA1

Caption: Mechanistic target of rapamycin (mTOR) is regulated by metabolic cues, primarily glucose and amino acids, as well as by growth factors, hormones and cytokines. Glucose and amino acids enter cells via surface receptors such as glucose transporter type 1, erythrocyte/brain (GLUT1) or glucose transporter type 4, insulin-responsive (GLUT4) and CD98, respectively. Growth factors stimulate tyrosine kinase receptors (TKRs), which are activated through phosphorylation of tyrosine residues. In turn, TKR signals are transmitted to mTOR through phosphati-dylinositide 3-kinase (PI3K), phosphoinositide-dependent kinase-1 (PDK1) and RAC serine/threonine-protein kinase (AKT). Signalling through sphingosine 1-phosphate receptor 1 (S1P1) also activates mTOR complex 1 (mTORC1) via PI3K. Downstream, AKT phosphorylates mTOR, which forms two interacting complexes, mTORC1 and mTORC2. mTORC1 is composed of mTOR, regulatory-associated protein of TOR (raptor), TORC subunit LST8 (LST8), DEP-domain-containing mTOR-interacting protein (deptor) and proline-rich AKT1 substrate 1 (AKT1S1). mTORC2 is comprised of mTOR, rapa-mycin-insensitive companion of mTOR (rictor), stress-activated protein kinase interacting protein 1 (mSIN1, also known as TORC2 subunit MAPKAP1), protein observed with rictor-1 (protor-1), deptor and LST8. mTORC1 integrates growth signals reflecting the availability of nutrients and energy to promote either proliferation when conditions are favourable or autophagy when conditions are unfavorable; mTORC2 promotes cellular survival by activating AKT. Pharmacologically targetable checkpoints are highlighted in yellow. 4E–BP1, eukaryotic translation initiation factor 4E–binding protein 1; AMBRA1, activating molecule in BECN1-regulated autophagy protein 1; AMPK, 5’-AMP-activated protein kinase; Arf1, ADP-ribosylation factor 1; FKBP12, peptidyl-prolyl cis-trans isomerase FKBP12; HIF1α, hypoxia-inducible factor 1α; NAC, N-acetylcysteine; PKCα, protein kinase C α type; PTEN, phosphatidylinositol 3,4,5-trisphosphate 3-phosphatase and dual-specificity protein phosphatase PTEN; RAPA, rapamycin; Rag-A/B, Ras-related GTP-binding protein A/B; ROI, reactive oxygen intermediate; S6K, ribosomal protein S6 kinase; SREBP1, sterol regulatory element-binding protein 1; STAT3, signal transducer and activator of transcription 3.
Paper: Activation of mTOR (mechanistic target of rapamycin) in rheumatic diseases. Andras Perl. Nat Rev Rheumatol. ;12(3):169-182. PMC5314913, Figure 1
Pathway figure: Activation of mTOR (mechanistic target of rapamycin) in rheumatic diseases
